The Pore-forming B18 Peptide derived from the B49Mod1 Protein (B49-B18) Family (TC 1.D.118)
============================================================

Transporter Classification Database family. Class 1: Channels/Pores; subclass 1.D: Non-Ribosomally Synthesized Channels.

The Pore-forming B18 Peptide derived from the B49Mod1 Protein (B49-B18) Family Inhibition of cancer cell adhesion is an effective approach to killing adherent cancer cells. B49 and its analog B49Mod1 peptides, derived from the extracellular domain (ECD) of bone marrow stromal antigen 2 (BST-2), display anti-adhesion activity on breast cancer cells. Lyu et al. 2020 characterized the anti-adhesion activity of B49Mod1 and showed that the anti-adhesion activity of B49Mod1 requires a cysteine-disulfide bond, and that the peptide is susceptible to proteolytic deactivation. They identified an 18-Mer sequence (B18) as the minimal peptide sequence mediating the anti-adhesion activity of B49Mod1. Atomistic molecular dynamic (MD) simulations reveal that B18 forms a stable complex with the ECD of BST-2 in aqueous solution and revealed that B18 may cause membrane defects that facilitate peptide translocation across the bilayer. Placement of four B18 chains as a transmembrane bundle resulted in water channel formation, indicating that B18 may impair membrane integrity and form pores (Lyu et al. 2020).The sequence of the 18 aa pore-forming peptide is: GFQDVEAQAATCNHTVMA.